Ankrah2021 - Genome scale metabolic model of Drosophila gut microbe Lactobacillus brevis (BioModels MODEL2002040005): Vitamin B6 (pyridoxine) biosynthesis
Organism: Levilactobacillus brevis
6 reactions and 4 genes.

1. Pyridoxamine kinase, EC 2.7.1.35
   ATP + Pyridoxamine => ADP + H+ + Pyridoxamine 5-phosphate  (cytoplasm)
   Genes: LbDm2_1649

2. Pyridoxamine 5'-phosphate oxidase, EC 1.4.3.5
   H2O + O2 + Pyridoxamine 5-phosphate => Hydrogen peroxide + Ammonium + Pyridoxal 5-phosphate  (cytoplasm)
   Genes: LbDm2_2755

3. PYDXNDH, EC 1.1.1.65
   NADP+ + Pyridoxine <=> H+ + NADPH + Pyridoxal  (cytoplasm)
   Genes: LbDm2_2070 or LbDm2_0570

4. Pyridoxal kinase, EC 2.7.1.35
   ATP + Pyridoxal => ADP + H+ + Pyridoxal 5-phosphate  (cytoplasm)
   Genes: LbDm2_1649

5. Pyridoxine kinase, EC 2.7.1.35
   ATP + Pyridoxine => ADP + H+ + Pyridoxine 5-phosphate  (cytoplasm)
   Genes: LbDm2_1649

6. Pyridoxine 5'-phosphate oxidase, EC 1.4.3.5
   O2 + Pyridoxine 5-phosphate => Hydrogen peroxide + Pyridoxal 5-phosphate  (cytoplasm)
   Genes: LbDm2_2755